MNXR148945: Dodecanoyl-[acyl-carrier protein]:malonyl-CoA C-acyltransferase(decarboxylating, oxoacyl- and enoyl-reducing)

Reaction: NADH + trans-Dodec-2-enoyl-[acp] = Dodecanoyl-ACP + NAD(+)
Not balanced or not checked.
Compounds:
- NADH (MNXM10; chebi:57945), C21H27N7O14P2, charge -2, SMILES NC(=O)C1=CN([C@@H]2O[C@H](COP(=O)([O-])OP(=O)([O-])OC[C@H]3O[C@@H](N4C=NC5=C4N=CN=C5N)[C@H](O)[C@@H]3O)[C@@H](O)[C@H]2O)C=CC1
- trans-Dodec-2-enoyl-[acp] (MNXM728708; chebi:10725), C12H21OS*, charge 0, SMILES [*]SC(=O)/C=C/CCCCCCCCC
- Dodecanoyl-ACP (MNXM726235; seedM:cpd11468)
- NAD(+) (MNXM8; chebi:57540), C21H26N7O14P2, charge -1, SMILES NC(=O)C1=CC=C[N+]([C@@H]2O[C@H](COP(=O)([O-])OP(=O)([O-])OC[C@H]3O[C@@H](N4C=NC5=C4N=CN=C5N)[C@H](O)[C@@H]3O)[C@@H](O)[C@H]2O)=C1
EC numbers: 1.3.1.9 (enoyl-[acyl-carrier-protein] reductase (NADH)); 2.3.1.86 (fatty-acyl-CoA synthase system)

The same reaction in each source database:
- ModelSEED rxn05324 (Dodecanoyl-[acyl-carrier protein]:malonyl-CoA C-acyltransferase(decarboxylating, oxoacyl- and enoyl-reducing); 2enoyl-acp reductase (c12:0); C-acyltransferase(decarboxylating, oxoacyl- and enoyl-reducing); Dodecanoyl-[acyl-carrier protein]:malonyl-CoA; R04724; dodecanoyl-[acp]:NAD+ trans-2-oxidoreductase; enoyl-[acyl-carrier-protein] reductase (NADH) (n-C12:0); trans dodec-2-enoyl-[acp] reductase): NAD + Dodecanoyl-ACP = NADH + 2 H+ + (2E)-Dodecenoyl-[acp]
- ModelSEED rxn25749 (trans dodec-2-enoyl-[acp] reductase; 2enoyl-acp reductase (c12:0); C-acyltransferase(decarboxylating, oxoacyl- and enoyl-reducing); Dodecanoyl-[acyl-carrier protein]:malonyl-CoA; Dodecanoyl-[acyl-carrier protein]:malonyl-CoA C-acyltransferase(decarboxylating, oxoacyl- and enoyl-reducing); RXN-9661.d; dodecanoyl-[acp]:NAD+ trans-2-oxidoreductase; enoyl-[acyl-carrier-protein] reductase (NADH) (n-C12:0)): NAD + Dodecanoyl-ACP = NADH + 2 H+ + (2E)-Dodecenoyl-[acp]
